Reaction: NADH (MNXM10) + CO2 (MNXM13) + 4alpha-methyl-5alpha-cholest-8-en-3-one (MNXM726099) = 4alpha-carboxy-4beta-methyl-5alpha-cholest-8-en-3beta-ol (MNXM726067) + NAD(+) (MNXM8)
Mass and charge balanced.
Compounds:
- NADH (MNXM10; chebi:57945), C21H27N7O14P2, charge -2, SMILES NC(=O)C1=CN([C@@H]2O[C@H](COP(=O)([O-])OP(=O)([O-])OC[C@H]3O[C@@H](N4C=NC5=C4N=CN=C5N)[C@H](O)[C@@H]3O)[C@@H](O)[C@H]2O)C=CC1
- CO2 (MNXM13; chebi:16526), CO2, charge 0, SMILES O=C=O
- 4alpha-methyl-5alpha-cholest-8-en-3-one (MNXM726099; chebi:87050), C28H46O, charge 0, SMILES CC(C)CCC[C@@H](C)[C@H]1CC[C@H]2C3=C(CC[C@]12C)[C@@]1(C)CCC(=O)[C@@H](C)[C@@H]1CC3
- 4alpha-carboxy-4beta-methyl-5alpha-cholest-8-en-3beta-ol (MNXM726067; chebi:87047), C29H47O3, charge -1, SMILES CC(C)CCC[C@@H](C)[C@H]1CC[C@H]2C3=C(CC[C@]12C)[C@@]1(C)CC[C@H](O)[C@@](C)(C(=O)[O-])[C@@H]1CC3
- NAD(+) (MNXM8; chebi:57540), C21H26N7O14P2, charge -1, SMILES NC(=O)C1=CC=C[N+]([C@@H]2O[C@H](COP(=O)([O-])OP(=O)([O-])OC[C@H]3O[C@@H](N4C=NC5=C4N=CN=C5N)[C@H](O)[C@@H]3O)[C@@H](O)[C@H]2O)=C1

The same reaction in each source database:
- Rhea: 4alpha-carboxy-4beta-methyl-5alpha-cholest-8-en-3beta-ol + NAD(+) = 4alpha-methyl-5alpha-cholest-8-en-3-one + CO2 + NADH
- ModelSEED: NAD + 4alpha-carboxy-4beta-methyl-5alpha-cholesta-8-en-3beta-ol = NADH + CO2 + 4alpha-methyl-5alpha-cholesta-8-en-3-one

Names: RXN66-18.c.metaexp.NAD_NADH; 3beta-hydroxysteroid-4alpha-carboxylate 3-dehydrogenase (decarboxylating)
EC numbers: 1.1.1.170 (3beta-hydroxysteroid-4alpha-carboxylate 3-dehydrogenase (decarboxylating))
Source identifiers: Rhea 47168, ModelSEED rxn37480
MetaNetX MNXR169004
